Nifedipine
Rattus norvegicus, Comparative Toxicogenomics Database, MeSH D009543

Nifedipine results in decreased activity of protein:
- Edn1 (PMID 12628492)
- Hnmt (PMID 2408645)
- Scn5a (PMID 16331678)

Nifedipine results in decreased expression of protein:
- Fos (PMID 7534335)
- Ins1 (PMID 7564366)
- Myh10 (PMID 20530298)

Nifedipine results in increased expression of mRNA:
- Abcc2 (PMID 12206135)
- Cyp3a23-3a1 (PMID 16125621)

Nifedipine results in increased activity of protein:
- Edn1 (PMID 7528292)

Nifedipine affects the localization of protein:
- Hdac4 (PMID 20559781)

Nifedipine results in increased expression of protein:
- Myh11 (PMID 20530298)

Nifedipine results in decreased phosphorylation of protein:
- Myl9 (PMID 17272349)

Interactions in context:
- Nifedipine inhibits the reaction [AVP protein results in increased import of and results in increased abundance of Calcium] (PMID 14711191)
- Nifedipine inhibits the reaction [Gentamicins results in increased expression of BAX protein] (PMID 19698708)
- Nifedipine inhibits the reaction [Iohexol results in increased expression of BAX protein] (PMID 36207783)
- Nifedipine inhibits the reaction [Gentamicins results in decreased expression of BCL2 protein] (PMID 19698708)
- Nifedipine inhibits the reaction [Iohexol results in decreased expression of BCL2 protein] (PMID 36207783)
- Nifedipine inhibits the reaction [3-Pyridinecarboxylic acid, 1,4-dihydro-2,6-dimethyl-5-nitro-4-(2-(trifluoromethyl)phenyl)-, Methyl ester results in increased expression of BDNF protein] (PMID 11279263)
- Nifedipine inhibits the reaction [FPL 64176 promotes the reaction [CAMK2A protein binds to DRD3 protein]] (PMID 19217379)
- Nifedipine inhibits the reaction [alpha-Amino-3-hydroxy-5-methyl-4-isoxazolepropionic Acid inhibits the reaction [Phencyclidine results in increased activity of CASP3 protein]] (PMID 24995437)
- Nifedipine inhibits the reaction [Iohexol results in increased cleavage of CASP3 protein] (PMID 36207783)
- Nifedipine inhibits the reaction [Methamphetamine results in increased cleavage of CASP3 protein] (PMID 26923100)
- Nifedipine inhibits the reaction [methoxyacetic acid results in increased expression of and results in increased secretion of CLU protein] (PMID 14656996)
- Nifedipine inhibits the reaction [Nicotine results in increased phosphorylation of CREB1 protein] (PMID 21113126)
- Nifedipine inhibits the reaction [CYP1A2 protein results in increased metabolism of 3-cyano-7-ethoxycoumarin] (PMID 19858067)
- Nifedipine promotes the reaction [Cyclosporine results in increased expression of CYP2C11 protein] (PMID 28899749)
- Nifedipine inhibits the reaction [CYP3A2 protein results in increased metabolism of 7-benzyloxyquinoline] (PMID 19858067)
- [SOD2 co-treated with CYP3A4] affects the susceptibility to Nifedipine (PMID 19501153)
- Nifedipine inhibits the reaction [Oxygen deficiency results in increased expression of DDIT3 mRNA] (PMID 22226148)
- Nifedipine inhibits the reaction [Oxygen deficiency results in increased expression of DDIT3 protein] (PMID 22226148)
- Nifedipine inhibits the reaction [DRD2 protein affects the reaction [Quinpirole results in decreased transport of Barium]] (PMID 11124974)
- Nifedipine inhibits the reaction [Isoproterenol results in increased activity of EDN1 promoter] (PMID 11435416)
- Nifedipine inhibits the reaction [Oxygen deficiency results in increased expression of EIF2AK3 mRNA] (PMID 22226148)
- Nifedipine inhibits the reaction [Oxygen deficiency results in increased expression of EIF2AK3 protein] (PMID 22226148)
- Nifedipine affects the reaction [Haloperidol results in increased phosphorylation of ELK1 protein] (PMID 17913375)
- Nifedipine affects the reaction [Haloperidol results in increased expression of FOS protein] (PMID 17913375)
- [Nifedipine co-treated with omega-Conotoxin GVIA co-treated with omega-Agatoxin IVA] inhibits the reaction [Potassium Chloride affects the expression of FOS mRNA] (PMID 20211981)
- Nifedipine inhibits the reaction [3-Pyridinecarboxylic acid, 1,4-dihydro-2,6-dimethyl-5-nitro-4-(2-(trifluoromethyl)phenyl)-, Methyl ester results in increased expression of FOS protein] (PMID 7534335)
- Nifedipine inhibits the reaction [Hexachlorocyclohexane results in increased expression of FOS protein] (PMID 7534335)
- Nifedipine inhibits the reaction [Pentylenetetrazole results in increased expression of FOS protein] (PMID 7534335)
- Nifedipine inhibits the reaction [diphenylditelluride results in decreased phosphorylation of GFAP protein] (PMID 21863293)
- Nifedipine inhibits the reaction [Iohexol results in increased expression of HAVCR1 protein] (PMID 36207783)
- Nifedipine inhibits the reaction [Oxygen deficiency results in increased expression of HSPA5 mRNA] (PMID 22226148)
- Nifedipine inhibits the reaction [Oxygen deficiency results in increased expression of HSPA5 protein] (PMID 22226148)
- Nifedipine inhibits the reaction [Quercetin results in increased secretion of INS1 protein] (PMID 23530660)
- [Nifedipine co-treated with omega-Conotoxin GVIA co-treated with omega-Agatoxin IVA] promotes the reaction [Potassium Chloride results in increased expression of KCNA1 mRNA] (PMID 20211981)
- [Nifedipine co-treated with omega-Conotoxin GVIA co-treated with omega-Agatoxin IVA] inhibits the reaction [Potassium Chloride results in increased expression of KCNC3 mRNA] (PMID 20211981)
- Nifedipine inhibits the reaction [Iohexol results in increased expression of LCN2 protein] (PMID 36207783)
- Nifedipine inhibits the reaction [diphenylditelluride results in decreased phosphorylation of NEFL protein] (PMID 21863293)
- Nifedipine inhibits the reaction [diphenylditelluride results in decreased phosphorylation of NEFM protein] (PMID 21863293)
- Nifedipine inhibits the reaction [Tetrachlorodibenzodioxin results in increased phosphorylation of and results in increased degradation of NFKBIA protein] (PMID 23583884)
- Nifedipine inhibits the reaction [NGF protein results in increased uptake of Calcium] (PMID 1374475)
- [Losartan co-treated with Nifedipine] results in decreased expression of NPPB mRNA (PMID 17666919)
- Nifedipine inhibits the reaction [Tetrachlorodibenzodioxin results in increased expression of PLA2G4A mRNA] (PMID 23583884)
- Nifedipine inhibits the reaction [Iohexol results in increased expression of PPIF protein] (PMID 36207783)
- Nifedipine inhibits the reaction [bisphenol A results in increased secretion of PRL protein] (PMID 15811834)
- Nifedipine inhibits the reaction [Coumestrol results in increased secretion of PRL protein] (PMID 15811834, 17174995)
- Nifedipine inhibits the reaction [Dieldrin results in increased secretion of PRL protein] (PMID 15811834)
- Nifedipine inhibits the reaction [Diethylstilbestrol results in increased secretion of PRL protein] (PMID 15811834, 17174995)
- Nifedipine inhibits the reaction [Endosulfan results in increased secretion of PRL protein] (PMID 15811834, 17174995)
- Nifedipine inhibits the reaction [Estradiol results in increased secretion of PRL protein] (PMID 15811834)
- Nifedipine inhibits the reaction [nonylphenol results in increased secretion of PRL protein] (PMID 15811834)
- Nifedipine inhibits the reaction [o,p'-DDT results in increased secretion of PRL protein] (PMID 15811834)
- Nifedipine inhibits the reaction [Tetrachlorodibenzodioxin results in increased expression of PTGS2 mRNA] (PMID 23583884)
- Nifedipine inhibits the reaction [Tetrachlorodibenzodioxin results in increased phosphorylation of and affects the localization of RELA protein] (PMID 23583884)
- Nifedipine inhibits the reaction [Tetrachlorodibenzodioxin results in decreased expression of SLC1A2 protein] (PMID 26988466)
- Nifedipine inhibits the reaction [Oxygen deficiency results in decreased expression of STAR mRNA] (PMID 22226148)
- Nifedipine inhibits the reaction [Oxygen deficiency results in decreased expression of STAR protein] (PMID 22226148)
- [Losartan co-treated with Nifedipine] results in decreased expression of TGFB1 mRNA (PMID 17666919)
- Nifedipine inhibits the reaction [Tetrachlorodibenzodioxin results in increased expression of TNF mRNA] (PMID 23583884)
- Nifedipine inhibits the reaction [Tetrachlorodibenzodioxin results in increased secretion of TNF protein] (PMID 23583884)
- Nifedipine inhibits the reaction [diphenylditelluride results in decreased phosphorylation of VIM protein] (PMID 21863293)

Effects on cell and tissue processes:
- Nifedipine inhibits the reaction [alpha-Amino-3-hydroxy-5-methyl-4-isoxazolepropionic Acid inhibits the reaction [Phencyclidine results in increased apoptotic process]], in Brain (PMID 24995437)
- Nifedipine inhibits the reaction [Antimycin A results in increased apoptotic process], in PC12 Cells (PMID 23868660)
- Nifedipine inhibits the reaction [Iohexol results in increased apoptotic process], in Kidney (PMID 36207783)
- Nifedipine inhibits the reaction [Methamphetamine results in increased apoptotic process], in Embryo, Mammalian, Neurons, Cells, Cultured (PMID 26923100)
- Nifedipine inhibits the reaction [Nicotine inhibits the reaction [Tunicamycin results in increased apoptotic process]], in PC12 Cells (PMID 15488331)
- Nifedipine inhibits the reaction [Norepinephrine results in increased apoptotic process], in Heart Ventricles, Myocytes, Cardiac, Cells, Cultured (PMID 9751683)
- Nifedipine promotes the reaction [arsenite results in increased apoptotic process], in Cerebellum, Neurons, Cells, Cultured (PMID 12803490)
- [Nifedipine results in decreased calcium-mediated signaling] inhibits the reaction [arsenite results in increased apoptotic process], in Cerebellum, Neurons, Cells, Cultured (PMID 12803490)
- Nifedipine results in increased apoptotic process, in Blood Vessels, Myocytes, Smooth Muscle (PMID 9039125)
- Nifedipine results in increased apoptotic process, in Aorta, Thoracic, Myocytes, Smooth Muscle, Cells, Cultured (PMID 10946849)
- Nifedipine inhibits the reaction [[Iohexol affects ATP metabolic process] which results in decreased abundance of Adenosine Triphosphate], in Kidney (PMID 36207783)
- Nifedipine inhibits the reaction [Quercetin affects calcium ion homeostasis], in Pancreas, Cell Line (PMID 23530660)
- Nifedipine inhibits the reaction [Glutamic Acid results in increased calcium ion import], in Hippocampus, Neurons, Cells, Cultured, Intracellular Space (PMID 30707916)
- Nifedipine inhibits the reaction [Hydrogen Peroxide results in increased calcium ion import], in Pancreas, Cell Line, Tumor (PMID 24646700)
- Nifedipine inhibits the reaction [Caffeine results in increased calcium-mediated signaling], in Muscle, Skeletal, Cells, Cultured (PMID 7585891)
- Nifedipine results in decreased calcium-mediated signaling, in Cerebellum, Neurons, Cells, Cultured (PMID 12803490)
- 3-Pyridinecarboxylic acid, 1,4-dihydro-2,6-dimethyl-5-nitro-4-(2-(trifluoromethyl)phenyl)-, Methyl ester inhibits the reaction [Nifedipine affects cell cycle], in Aorta, Connective Tissue, Fibroblasts, Cells, Cultured (PMID 7541285)
- Nifedipine affects cell cycle, in Aorta, Muscle, Smooth, Vascular, Myocytes, Smooth Muscle (PMID 2604753)
- Nifedipine affects cell cycle, in Aorta, Connective Tissue, Fibroblasts, Cells, Cultured (PMID 7541285)
- [Dizocilpine Maleate co-treated with 2-(2-(4-(4-nitrobenzyloxy)phenyl)ethyl)isothiourea methanesulfonate co-treated with Nifedipine] inhibits the reaction [Scorpion Venoms results in increased cell death], in Cerebellum, Neurons, Cells, Cultured (PMID 27318804)
- Nifedipine affects the reaction [Hydrogen Peroxide results in increased cell death], in Pancreas, Cell Line, Tumor (PMID 24646700)
- Nifedipine inhibits the reaction [[3'-O-(4-benzoyl)benzoyladenosine 5'-triphosphate binds to and results in increased activity of P2RX7 protein] which results in increased cell death], in Retinal Ganglion Cells, Cells, Cultured (PMID 15914640)
- Nifedipine inhibits the reaction [4-hydroxy-2-nonenal results in increased cell death], in Dentate Gyrus, Neurons, Cells, Cultured (PMID 15488314)
- Nifedipine inhibits the reaction [[Iodoacetates co-treated with Antimycin A] results in increased cell death], in Retina, Microvessels (PMID 11840346)
- Nifedipine inhibits the reaction [Lipopolysaccharides results in increased cell death], in Retina, Cells, Cultured (PMID 12967722)
- Nifedipine inhibits the reaction [Methapyrilene results in increased cell death], in Hepatocytes, Cell Line (PMID 28552552)
- Nifedipine results in decreased cell dedifferentiation, in Tunica Intima (PMID 20530298)
- 3-Pyridinecarboxylic acid, 1,4-dihydro-2,6-dimethyl-5-nitro-4-(2-(trifluoromethyl)phenyl)-, Methyl ester inhibits the reaction [Nifedipine results in decreased cell population proliferation], in Aorta, Connective Tissue, Fibroblasts, Cells, Cultured (PMID 7541285)
- Nifedipine results in decreased cell population proliferation, in Aorta, Muscle, Smooth, Vascular, Myocytes, Smooth Muscle (PMID 2604753)
- Nifedipine results in decreased cell population proliferation, in Arteries, Muscle, Smooth, Vascular, Myocytes, Smooth Muscle, Cells, Cultured (PMID 3004518)
- Nifedipine results in decreased cell population proliferation, in Aorta, Connective Tissue, Fibroblasts, Cells, Cultured (PMID 7541285)
- CACNA1C protein affects the reaction [Nifedipine affects the reaction [[[gold tetrachloride, acid results in increased abundance of Gold] which affects cellular calcium ion homeostasis] which results in increased uptake of and results in increased abundance of Calcium]], in Basophils, Cell Line, Tumor (PMID 21376117)
- Nifedipine affects the reaction [[[gold tetrachloride, acid results in increased abundance of Gold] which affects cellular calcium ion homeostasis] which results in increased uptake of and results in increased abundance of Calcium], in Basophils, Cell Line, Tumor (PMID 21376117)
- Nifedipine inhibits the reaction [Nicotine results in increased cellular senescence], in Insulin-Secreting Cells, Cell Line, Tumor (PMID 32473187)
- Nifedipine promotes the reaction [cisatracurium results in decreased chemical synaptic transmission], in Diaphragm (PMID 19468562)
- Nifedipine inhibits the reaction [[Iohexol affects creatinine metabolic process] which results in increased abundance of Creatinine], in Serum (PMID 36207783)
- Nifedipine inhibits the reaction [[Iohexol results in increased detection of oxidative stress] which results in increased abundance of Malondialdehyde], in Serum (PMID 36207783)
- Nifedipine inhibits the reaction [[Iohexol results in increased detection of oxidative stress] which results in increased abundance of Reactive Oxygen Species], in Kidney, Intracellular Space (PMID 36207783)
- Nifedipine results in increased detection of oxidative stress, in Liver (PMID 24486436)
- Nifedipine affects electron transport chain, in Microsomes, Liver (PMID 2706019)
- Nifedipine affects electron transport chain, in Heart, Microsomes (PMID 2706019)
- Nifedipine affects the reaction [Cyclosporine results in increased epoxygenase P450 pathway], in Kidney (PMID 28899749)
- Nifedipine inhibits the reaction [[Cyclosporine results in increased epoxygenase P450 pathway] which results in increased chemical synthesis of 20-hydroxy-5,8,11,14-eicosatetraenoic acid], in Kidney (PMID 28899749)
- Nifedipine promotes the reaction [[Cyclosporine results in increased epoxygenase P450 pathway] which results in increased chemical synthesis of 14,15-epoxy-5,8,11-eicosatrienoic acid], in Kidney (PMID 28899749)
- Nifedipine results in increased epoxygenase P450 pathway, in Kidney (PMID 28899749)
- [Nifedipine results in increased epoxygenase P450 pathway] which results in increased chemical synthesis of 14,15-epoxy-5,8,11-eicosatrienoic acid, in Kidney (PMID 28899749)
- [Nifedipine results in increased epoxygenase P450 pathway] which results in increased chemical synthesis of 20-hydroxy-5,8,11,14-eicosatetraenoic acid, in Kidney (PMID 28899749)
- Nifedipine promotes the reaction [Isoproterenol results in increased gluconeogenesis], in Hepatocytes (PMID 7693125)
- Nifedipine results in increased gluconeogenesis, in Hepatocytes (PMID 3616137)
- 2-(2-chlorophenyl)-4-methyl-5-(pyridin-2-ylmethyl)-1H-pyrazolo(4,3-c)pyridine-3,6(2H,5H)-dione inhibits the reaction [Nifedipine results in increased glutathione metabolic process], in Kidney, Epithelial Cells, Cell Line (PMID 32522578)
- 2-(2-chlorophenyl)-4-methyl-5-(pyridin-2-ylmethyl)-1H-pyrazolo(4,3-c)pyridine-3,6(2H,5H)-dione inhibits the reaction [[Nifedipine results in increased glutathione metabolic process] which results in decreased abundance of Glutathione], in Kidney, Epithelial Cells, Cell Line (PMID 32522578)
- Nifedipine results in increased glutathione metabolic process, in Kidney, Epithelial Cells, Cell Line (PMID 32522578)
- [Nifedipine results in increased glutathione metabolic process] which results in decreased abundance of Glutathione, in Kidney, Epithelial Cells, Cell Line (PMID 32522578)
- Nifedipine inhibits the reaction [Ethanol results in increased high voltage-gated calcium channel activity], in CA1 Region, Hippocampal, Neurons (PMID 27905406)
- Nifedipine results in decreased leukocyte degranulation, in Gastric Mucosa, Mast Cells (PMID 2040356)
- Nifedipine inhibits the reaction [[Ascorbic Acid co-treated with Adenosine Diphosphate co-treated with ferric chloride] results in increased membrane lipid catabolic process], in Microsomes, Liver (PMID 2706019)
- Nifedipine inhibits the reaction [[Ascorbic Acid co-treated with Adenosine Diphosphate co-treated with ferric chloride] results in increased membrane lipid catabolic process], in Heart, Microsomes (PMID 2706019)
- Nifedipine inhibits the reaction [NADP results in increased membrane lipid catabolic process], in Microsomes, Liver (PMID 2706019)
- Nifedipine results in decreased membrane lipid catabolic process, in Brain (PMID 9703206)
- Nifedipine inhibits the reaction [EDN1 protein results in increased mitotic cell cycle], in Aorta, Muscle, Smooth, Vascular, Cells (PMID 7679155)
- Nifedipine results in decreased mitotic cell cycle, in Aorta, Muscle, Smooth, Vascular, Cells (PMID 7679155)
- Nifedipine results in decreased monoatomic ion transport, in Muscle, Skeletal (PMID 2162038)
- [Nifedipine results in decreased monoatomic ion transport] inhibits the reaction [15-Hydroxy-11 alpha,9 alpha-(epoxymethano)prosta-5,13-dienoic Acid results in increased vasoconstriction], in Blood Vessels (PMID 2790215)
- Nifedipine results in increased negative regulation of calcium ion transmembrane transport via high voltage-gated calcium channel, in Heart Ventricles, Myocytes, Cardiac, Cells, Cultured (PMID 22975497)
- 2-(2-chlorophenyl)-4-methyl-5-(pyridin-2-ylmethyl)-1H-pyrazolo(4,3-c)pyridine-3,6(2H,5H)-dione inhibits the reaction [Nifedipine results in increased negative regulation of cell population proliferation], in Kidney, Epithelial Cells, Cell Line (PMID 32522578)
- [Acetylcysteine results in decreased abundance of Reactive Oxygen Species] inhibits the reaction [Nifedipine results in increased negative regulation of cell population proliferation], in Kidney, Epithelial Cells, Cell Line (PMID 32522578)
- Nifedipine results in increased negative regulation of cell population proliferation, in Kidney, Epithelial Cells, Cell Line (PMID 32522578)
- Cyclosporine promotes the reaction [Nifedipine results in increased negative regulation of systemic arterial blood pressure], in Cardiovascular System (PMID 28899749)
- Nifedipine results in increased negative regulation of systemic arterial blood pressure, in Cardiovascular System (PMID 28899749)
- Nifedipine promotes the reaction [Methapyrilene results in increased phospholipid biosynthetic process], in Hepatocytes, Cell Line (PMID 28552552)
- Cyclosporine promotes the reaction [Nifedipine results in increased positive regulation of heart rate], in Heart (PMID 28899749)
- Nifedipine inhibits the reaction [Epinephrine promotes the reaction [Toluene results in increased positive regulation of heart rate]], in Heart (PMID 29925288)
- Nifedipine promotes the reaction [Cyclosporine results in increased positive regulation of heart rate], in Heart (PMID 28899749)
- Nifedipine results in increased positive regulation of heart rate, in Heart (PMID 28899749)
- Nifedipine promotes the reaction [spinasterol promotes the reaction [Glucose results in increased positive regulation of insulin secretion involved in cellular response to glucose stimulus]], in Insulin-Secreting Cells, Cell Line, Tumor (PMID 35270128)
- 2-(2-chlorophenyl)-4-methyl-5-(pyridin-2-ylmethyl)-1H-pyrazolo(4,3-c)pyridine-3,6(2H,5H)-dione inhibits the reaction [Nifedipine results in increased positive regulation of reactive oxygen species biosynthetic process], in Kidney, Epithelial Cells, Cell Line (PMID 32522578)
- Nifedipine results in increased positive regulation of reactive oxygen species biosynthetic process, in Kidney, Epithelial Cells, Cell Line (PMID 32522578)
- Nifedipine inhibits the reaction [Cyclosporine results in increased positive regulation of systemic arterial blood pressure], in Cardiovascular System (PMID 28899749)
- Nifedipine results in increased positive regulation of urine volume, in Urinary Bladder, Urine (PMID 3126093)
- Nifedipine results in increased positive regulation of urine volume, in Urine (PMID 3616137)
- Nifedipine inhibits the reaction [Acetylcholine results in increased positive regulation of vasoconstriction], in Umbilical Veins (PMID 27421582)
- Nifedipine inhibits the reaction [Cyclosporine inhibits the reaction [Phenylephrine results in increased positive regulation of vasoconstriction]], in Kidney, Blood Vessels (PMID 28899749)
- Nifedipine inhibits the reaction [cirazoline results in increased regulation of blood pressure], in Blood Vessels (PMID 1685570)
- Nifedipine inhibits the reaction [indanidine results in increased regulation of blood pressure], in Cardiovascular System (PMID 6144555)
- Nifedipine inhibits the reaction [Norepinephrine results in increased regulation of blood pressure], in Blood Vessels (PMID 2201205)
- Nifedipine inhibits the reaction [St 587 results in increased regulation of blood pressure], in Blood Vessels (PMID 1685570)
- Nifedipine inhibits the reaction [talipexole results in increased regulation of blood pressure], in Blood Vessels (PMID 1685570)
- Nifedipine results in decreased regulation of blood pressure, in Cardiovascular System (PMID 17666919)
- Nifedipine results in decreased regulation of blood pressure, in Blood Vessels (PMID 10480159, 11182480, 1685570)
- Nifedipine results in increased regulation of heart rate, in Heart (PMID 2444800, 2931282, 6890824)
- Nifedipine results in decreased regulation of membrane potential, in Muscle, Skeletal (PMID 2162038)
- Nifedipine inhibits the reaction [Iohexol affects regulation of mitochondrial membrane potential], in Kidney, Mitochondria (PMID 36207783)
- Nifedipine results in decreased regulation of organ growth, in Heart Ventricles (PMID 17666919)
- Nifedipine results in decreased regulation of organ growth, in Aorta (PMID 17666919)
- Nifedipine results in decreased renal sodium excretion, in Urine (PMID 2901472)
- Nifedipine results in increased renal sodium excretion, in Urine (PMID 2931282)
- Nifedipine inhibits the reaction [Acetylcholine results in increased smooth muscle contraction], in Urinary Bladder, Muscle, Smooth (PMID 35498220)
- Nifedipine inhibits the reaction [[barium chloride results in increased abundance of Barium] which results in increased smooth muscle contraction], in Aorta (PMID 32991861)
- Nifedipine inhibits the reaction [[barium chloride results in increased abundance of Barium] which results in increased smooth muscle contraction], in Uterus (PMID 32991861)
- Nifedipine inhibits the reaction [[barium chloride results in increased abundance of Barium] which results in increased smooth muscle contraction], in Ileum (PMID 32991861)
- Nifedipine inhibits the reaction [cadmium sulfate inhibits the reaction [Acetylcholine results in increased smooth muscle contraction]], in Urinary Bladder, Muscle, Smooth (PMID 35498220)
- Nifedipine promotes the reaction [2-(2-(4-(4-nitrobenzyloxy)phenyl)ethyl)isothiourea methanesulfonate promotes the reaction [Dizocilpine Maleate inhibits the reaction [Scorpion Venoms results in increased sodium ion import across plasma membrane]]], in Cerebellum, Neurons, Cells, Cultured (PMID 27318804)
- Nifedipine promotes the reaction [Dizocilpine Maleate inhibits the reaction [Scorpion Venoms results in increased sodium ion import across plasma membrane]], in Cerebellum, Neurons, Cells, Cultured (PMID 27318804)
- Nifedipine inhibits the reaction [Iohexol results in decreased superoxide dismutase activity], in Serum (PMID 36207783)
- Nifedipine inhibits the reaction [[Calcium Chloride results in increased abundance of Calcium] which affects vasoconstriction], in Aorta (PMID 34411564)
- Nifedipine inhibits the reaction [Cyclosporine results in increased vasoconstriction], in Kidney, Blood Vessels (PMID 2778718)
- Nifedipine inhibits the reaction [Formaldehyde inhibits the reaction [Norepinephrine results in increased vasoconstriction]], in Aorta, Thoracic (PMID 30974163)
- Nifedipine inhibits the reaction [indanidine results in increased vasoconstriction], in Blood Vessels (PMID 2993928)
- Nifedipine inhibits the reaction [Norepinephrine results in increased vasoconstriction], in Kidney, Blood Vessels (PMID 2201205)
- Nifedipine inhibits the reaction [Oxygen deficiency promotes the reaction [EDN1 protein results in increased vasoconstriction]], in Pulmonary Artery (PMID 34478853)
- Nifedipine inhibits the reaction [Phenylephrine results in increased vasoconstriction], in Aorta (PMID 28741374)
- Nifedipine inhibits the reaction [Potassium results in increased vasoconstriction], in Lung (PMID 10194035)
- Nifedipine inhibits the reaction [Potassium results in increased vasoconstriction], in Pulmonary Artery (PMID 10194037)
- Nifedipine inhibits the reaction [Potassium results in increased vasoconstriction], in Brain, Basilar Artery (PMID 19783864)
- Nifedipine inhibits the reaction [Serotonin results in increased vasoconstriction], in Brain, Basilar Artery (PMID 19783864)
- Nifedipine inhibits the reaction [St 587 results in increased vasoconstriction], in Blood Vessels (PMID 2993928)
- Nifedipine inhibits the reaction [talipexole results in increased vasoconstriction], in Blood Vessels (PMID 2993928)
- Nifedipine results in decreased vasoconstriction, in Kidney, Arterioles (PMID 2163775, 2582584)
- Nifedipine results in decreased vasoconstriction, in Basilar Artery (PMID 20125181)
- [Phenoxybenzamine co-treated with Nifedipine] promotes the reaction [cirazoline results in increased vasoconstriction], in Blood Vessels (PMID 2993928)
- Phenoxybenzamine promotes the reaction [Nifedipine inhibits the reaction [indanidine results in increased vasoconstriction]], in Blood Vessels (PMID 2993928)
- Phenoxybenzamine promotes the reaction [Nifedipine inhibits the reaction [St 587 results in increased vasoconstriction]], in Blood Vessels (PMID 2993928)
- soybean oil, phospholipid emulsion inhibits the reaction [Nifedipine inhibits the reaction [Phenylephrine results in increased vasoconstriction]], in Aorta (PMID 28741374)
- Nifedipine affects the reaction [endothelium-dependent hyperpolarization factor results in increased vasodilation], in Kidney, Blood Vessels (PMID 28899749)
- Nifedipine inhibits the reaction [[Cyclosporine co-treated with Enzyme Inhibitors co-treated with Diclofenac] promotes the reaction [Carbachol results in increased vasodilation]], in Kidney, Blood Vessels (PMID 28899749)
- Nifedipine inhibits the reaction [Cyclosporine inhibits the reaction [HET0016 promotes the reaction [Carbachol results in increased vasodilation]]], in Kidney, Blood Vessels (PMID 28899749)
- Nifedipine inhibits the reaction [HET0016 promotes the reaction [Carbachol results in increased vasodilation]], in Kidney, Blood Vessels (PMID 28899749)
- Nifedipine promotes the reaction [N-methylsulfonyl-6-(2-propargyloxyphenyl)hexanamide inhibits the reaction [Carbachol results in increased vasodilation]], in Kidney, Blood Vessels (PMID 28899749)
